Organism: Listeria monocytogenes serotype 4b (strain F2365)

Sub-pathway: L-valine from pyruvate
Step 2 of 4: Ketol-acid reductoisomerase (NADP(+)), gene ilvC (LMOf2365_2009), UniProt Q71Y36, EC 1.1.1.86
  (2R)-2,3-dihydroxy-3-methylbutanoate + NADP(+) = (2S)-2-acetolactate + NADPH + H(+) [RHEA:22068]
  (2R,3R)-2,3-dihydroxy-3-methylpentanoate + NADP(+) = (S)-2-ethyl-2-hydroxy-3-oxobutanoate + NADPH + H(+) [RHEA:13493]
  Cofactors: Mg(2+)
  Function: Involved in the biosynthesis of branched-chain amino acids (BCAA). Catalyzes an alkyl-migration followed by a ketol-acid reduction of (S)-2-acetolactate (S2AL) to yield (R)-2,3-dihydroxy-isovalerate. In the isomerase reaction, S2AL is rearranged via a Mg-dependent methyl migration to produce 3-hydroxy-3-methyl-2-ketobutyrate (HMKB). In the reductase reaction, this 2-ketoacid undergoes a metal-dependent reduction by NADPH to yield (R)-2,3-dihydroxy-isovalerate.
  Evidence for the pathway: by sequence model
Step 3 of 4: Dihydroxy-acid dehydratase, gene ilvD (LMOf2365_2006), UniProt Q71Y38, EC 4.2.1.9
  (2R)-2,3-dihydroxy-3-methylbutanoate => 3-methyl-2-oxobutanoate + H2O [RHEA:24809]
  (2R,3R)-2,3-dihydroxy-3-methylpentanoate => (S)-3-methyl-2-oxopentanoate + H2O [RHEA:27694]
  Cofactors: [2Fe-2S] cluster, Mg(2+)
  Evidence for the pathway: by sequence model

Pathway: L-valine biosynthesis (amino-acid biosynthesis) in Listeria monocytogenes serotype 4b (strain F2365).
